EC 4.2.1.1: carbonic anhydrase (BRENDA) (part 11 of 30)
Reaction: H2CO3 = CO2 + H2O

Krungkrai, J.; Krungkrai, S.R.; Supuran, C.T. Carbonic anhydrase inhibitors: inhibition of Plasmodium falciparum carbonic anhydrase with aromatic/heterocyclic sulfonamides-in vitro and in vivo studies (2008), Bioorg. Med. Chem. Lett., 18, 5466-5471.
Organisms: Plasmodium falciparum
IC50: 0.000315 mM for acetazolamide; 0.001002 mM for 4-(3,4-dichlorophenylureido)thioureido-benzenesulfonamide; 0.003886 mM for 4-([[(1Z)-(2-chlorophenyl)methylidene]amino]methyl)benzenesulfonamide; 0.05 mM for N-[2,4-disulfamoyl-5-(trifluoromethyl)phenyl]-2-oxo-2H-chromene-3-carboxamide (IC50 above 0.05 mM); 0.05 mM for 2,3,4,5,6-pentafluoro-N-(2-sulfamoylphenyl)benzenesulfonamide (IC50 above 0.05 mM); 0.05 mM for 2,3,4,5,6-pentafluoro-N-(5-sulfamoyl-1,3,4-thiadiazol-2-yl)benzamide (IC50 above 0.05 mM); 0.05 mM for 2,3,4,5,6-pentafluoro-N-[(2E)-3-methyl-5-sulfamoyl-1,3,4-thiadiazol-2(3H)-ylidene]benzamide (IC50 above 0.05 mM); 0.05 mM for 2-(7-methoxy-2-oxo-2H-chromen-4-yl)-N-(2-sulfamoylphenyl)acetamide (IC50 above 0.05 mM); 0.05 mM for 2-(7-methoxy-2-oxo-2H-chromen-4-yl)-N-(3-sulfamoylphenyl)acetamide (IC50 above 0.05 mM); 0.05 mM for 2-(7-methoxy-2-oxo-2H-chromen-4-yl)-N-(4-sulfamoylphenyl)acetamide (IC50 above 0.05 mM); 0.05 mM for 2-oxo-N-(2-sulfamoylphenyl)-2H-chromene-3-carboxamide (IC50 above 0.05 mM); 0.05 mM for 2-oxo-N-(3-sulfamoylphenyl)-2H-chromene-3-carboxamide (IC50 above 0.05 mM); 0.05 mM for 2-oxo-N-(4-sulfamoylbenzyl)-2H-chromene-3-carboxamide (IC50 above 0.05 mM); 0.05 mM for 2-oxo-N-(4-sulfamoylphenyl)-2H-chromene-3-carboxamide (IC50 above 0.05 mM); 0.05 mM for 2-oxo-N-[2-(4-sulfamoylphenyl)ethyl]-2H-chromene-3-carboxamide (IC50 above 0.05 mM); 0.05 mM for 2-[(diphenylcarbamoyl)amino]benzenesulfonamide (IC50 above 0.05 mM); 0.05 mM for 4-(3-[[(1E)-(1-methyl-1H-imidazol-2-yl)methylidene]amino]propyl)benzenesulfonamide (IC50 above 0.05 mM); 0.05 mM for 4-(carbamothioylamino)benzenesulfonamide (IC50 above 0.05 mM); 0.05 mM for 4-([(1E)-[4-(dimethylamino)phenyl]methylidene]amino)benzenesulfonamide (IC50 above 0.05 mM); 0.05 mM for 4-([[(diethyl-l5-azanylidyne)methyl]disulfanyl]amino)benzenesulfonamide (IC50 above 0.05 mM); 0.05 mM for 4-sulfamoyl-N-(4-sulfamoylphenyl)benzamide (IC50 above 0.05 mM); 0.05 mM for 4-[([(1Z)-[4-(dimethylamino)phenyl]methylidene]amino)methyl]benzenesulfonamide (IC50 above 0.05 mM); 0.05 mM for 4-[([[(diethyl-l5-azanylidyne)methyl]disulfanyl]amino)methyl]benzenesulfonamide (IC50 above 0.05 mM); 0.05 mM for 4-[2-[(2-oxo-2H-chromen-3-yl)carbonyl]hydrazino]benzenesulfonamide (IC50 above 0.05 mM); 0.05 mM for 4-[2-[(7-methoxy-2-oxo-2H-chromen-4-yl)acetyl]hydrazino]benzenesulfonamide (IC50 above 0.05 mM); 0.05 mM for 4-[3-([(1E)-[4-(dimethylamino)phenyl]methylidene]amino)propyl]benzenesulfonamide (IC50 above 0.05 mM); 0.05 mM for 4-[[(1Z)-(1-bromonaphthalen-2-yl)methylidene]amino]benzenesulfonamide (IC50 above 0.05 mM); 0.05 mM for 4-[[(3,4-dichlorophenyl)carbamoyl]amino]benzenesulfonamide (IC50 above 0.05 mM); 0.05 mM for 4-[[(diphenylcarbamoyl)amino]methyl]benzenesulfonamide (IC50 above 0.05 mM); 0.05 mM for 5-[[(pentafluorophenyl)sulfonyl]amino]-1,3,4-thiadiazole-2-sulfonamide (IC50 above 0.05 mM); 0.05 mM for 5-[[(phenylcarbamoyl)carbamothioyl]amino]-1,3,4-thiadiazole-2-sulfonamide (IC50 above 0.05 mM); 0.05 mM for N-[(4-[[(4-sulfamoylphenyl)carbamothioyl]amino]phenyl)sulfonyl]acetamide (IC50 above 0.05 mM); 0.05 mM for N-[2,4-disulfamoyl-5-(trifluoromethyl)phenyl]-2-(7-methoxy-2-oxo-2H-chromen-4-yl)acetamide (IC50 above 0.05 mM); 0.05 mM for N-[4-[(aminooxy)sulfinyl]phenyl]-4-[(diphenylcarbamoyl)amino]benzenesulfonamide (IC50 above 0.05 mM); 0.05 mM for N-[5-[(aminooxy)sulfinyl]-1,3,4-thiadiazol-2-yl]-1,1,2,2,3,3,4,4,5,5,6,6,7,7,8,8,8-heptadecafluorooctane-1-sulfonamide (IC50 above 0.05 mM)
Names used: carbonic anhydrase

Innocenti, A.; Zimmerman, S.A.; Scozzafava, A.; Ferry, J.G.; Supuran, C.T. Carbonic anhydrase activators: activation of the archaeal beta-class (Cab) and gamma-class (Cam) carbonic anhydrases with amino acids and amines (2008), Bioorg. Med. Chem. Lett., 18, 6194-6198.
Organisms: Methanosarcina thermophila, Methanothermobacter thermautotrophicus
Substrates and products: CO2 + H2O <=> H2CO3 [Methanothermobacter thermautotrophicus, Methanosarcina thermophila]
Activators (+): 1-(2-aminoethyl)-piperazine [Methanothermobacter thermautotrophicus]; 1-(2-aminoethyl)-piperazine (effectively activates Zn-gamma-class carbonic anhydrase) [Methanosarcina thermophila]; 2-pyridyl-methylamine [Methanothermobacter thermautotrophicus, Methanosarcina thermophila]; 2-pyridylmethylamine [Methanothermobacter thermautotrophicus]; 2-pyridylmethylamine (effectively activates Zn-gamma-class carbonic anhydrase) [Methanosarcina thermophila]; 4-(2-aminoethyl)-morpholine [Methanothermobacter thermautotrophicus, Methanosarcina thermophila]; 4-amino-L-phenylalanine [Methanothermobacter thermautotrophicus, Methanosarcina thermophila]; D-3,4-dihydroxyphenylalanine [Methanothermobacter thermautotrophicus, Methanosarcina thermophila]; D-His [Methanothermobacter thermautotrophicus, Methanosarcina thermophila]; D-Phe [Methanosarcina thermophila]; D-Phe (effective beta-class carbonic anhydrase activator) [Methanothermobacter thermautotrophicus]; D-Trp [Methanothermobacter thermautotrophicus, Methanosarcina thermophila]; dopamine [Methanothermobacter thermautotrophicus, Methanosarcina thermophila]; histamine [Methanothermobacter thermautotrophicus, Methanosarcina thermophila]; L-3,4-dihydroxyphenylalanine [Methanothermobacter thermautotrophicus, Methanosarcina thermophila]; L-adrenaline [Methanothermobacter thermautotrophicus, Methanosarcina thermophila]; L-His [Methanothermobacter thermautotrophicus, Methanosarcina thermophila]; L-Phe [Methanothermobacter thermautotrophicus, Methanosarcina thermophila]; L-Trp [Methanothermobacter thermautotrophicus, Methanosarcina thermophila]; L-Tyr [Methanosarcina thermophila]; L-Tyr (effective beta-class carbonic anhydrase activator) [Methanothermobacter thermautotrophicus]; serotonin [Methanothermobacter thermautotrophicus, Methanosarcina thermophila]
Names used: beta-class carbonic anhydrase [Methanothermobacter thermautotrophicus]; Cab [Methanothermobacter thermautotrophicus]; Cam [Methanosarcina thermophila]; gamma-class carbonic anhydrase [Methanosarcina thermophila]

Isik, S.; Kockar, F.; Arslan, O.; Guler, O.O.; Innocenti, A.; Supuran, C.T. Carbonic anhydrase inhibitors. Inhibition of the beta-class enzyme from the yeast Saccharomyces cerevisiae with anions (2008), Bioorg. Med. Chem. Lett., 18, 6327-6331.
Organisms: Saccharomyces cerevisiae
Substrates and products: CO2 + H2O <=> H2CO3
Inhibitors (-): acetazolamide (i.e. 5-acetamido-1,3,4-thiadiazole-2-sulfonamide); azide (weak inhibition); bicarbonate; bisulfite; bromide (strong inhibition); Carbonate; chloride; Cyanate (weak inhibition); cyanide (weak inhibition); fluoride; hydrogen sulfide; Iodide (strong inhibition); not inhibited by perchlorate; nitrate; nitrite; phenylarsonic acid; phenylboronic acid (weak inhibition); sulfamate; sulfamide (strong inhibition); sulfate; thiocyanate (weak inhibition)
Ki: 0.000082 mM for acetazolamide (at 20°C, pH 8.3 in 20 mM Tris buffer and 20 mM NaClO4-); 0.0087 mM for sulfamide (at 20°C, pH 8.3 in 20 mM Tris buffer and 20 mM NaClO4-); 0.0103 mM for Iodide (at 20°C, pH 8.3 in 20 mM Tris buffer and 20 mM NaClO4-); 0.0108 mM for bromide (at 20°C, pH 8.3 in 20 mM Tris buffer and 20 mM NaClO4-); 0.33 mM for hydrogen sulfide (at 20°C, pH 8.3 in 20 mM Tris buffer and 20 mM NaClO4-); 0.33 mM for bisulfite (at 20°C, pH 8.3 in 20 mM Tris buffer and 20 mM NaClO4-); 0.33 mM for sulfamate (at 20°C, pH 8.3 in 20 mM Tris buffer and 20 mM NaClO4-); 0.4 mM for phenylarsonic acid (at 20°C, pH 8.3 in 20 mM Tris buffer and 20 mM NaClO4-); 0.46 mM for nitrate (at 20°C, pH 8.3 in 20 mM Tris buffer and 20 mM NaClO4-); 0.58 mM for sulfate (at 20°C, pH 8.3 in 20 mM Tris buffer and 20 mM NaClO4-); 0.76 mM for Carbonate (at 20°C, pH 8.3 in 20 mM Tris buffer and 20 mM NaClO4-); 0.78 mM for bicarbonate (at 20°C, pH 8.3 in 20 mM Tris buffer and 20 mM NaClO4-); 0.85 mM for chloride (at 20°C, pH 8.3 in 20 mM Tris buffer and 20 mM NaClO4-); 2.85 mM for fluoride (at 20°C, pH 8.3 in 20 mM Tris buffer and 20 mM NaClO4-); 16.8 mM for cyanide (at 20°C, pH 8.3 in 20 mM Tris buffer and 20 mM NaClO4-); 27.9 mM for azide (at 20°C, pH 8.3 in 20 mM Tris buffer and 20 mM NaClO4-); 31.7 mM for Cyanate (at 20°C, pH 8.3 in 20 mM Tris buffer and 20 mM NaClO4-); 38.2 mM for phenylboronic acid (at 20°C, pH 8.3 in 20 mM Tris buffer and 20 mM NaClO4-); 55.6 mM for thiocyanate (at 20°C, pH 8.3 in 20 mM Tris buffer and 20 mM NaClO4-)
kcat: 940000 s-1 for CO2 (at 20°C, pH 8.3 in 20 mM Tris buffer and 20 mM NaClO4-)
Names used: beta-carbonic anhydrase

Bertucci, A.; Innocenti, A.; Zoccola, D.; Scozzafava, A.; Allemand, D.; Tambutte, S.; Supuran, C.T. Carbonic anhydrase inhibitors: inhibition studies of a coral secretory isoform with inorganic anions (2009), Bioorg. Med. Chem. Lett., 19, 650-653.
Organisms: Stylophora pistillata
Substrates and products: CO2 + H2O <=> H2CO3
Inhibitors (-): acetazolamide; azide; bicarbonate; bisulfite; bromide (best inhibitor); Carbonate (best inhibitor); chloride; Cyanate; ethoxzolamide; fluoride; hydrogen sulfide; Iodide (best inhibitor); isocyanide; nitrate; nitrite; phenylarsonic acid; phenylboronic acid; sulfamate (best inhibitor); sulfamic acid; sulfate (slight inhibition); thiocyanate
Ki: 0.000016 mM for acetazolamide (at 20°C and pH 7.5 in 10 mM HEPES buffer); 0.009 mM for Iodide (at 20°C and pH 7.5 in 10 mM HEPES buffer); 0.0097 mM for bromide (at 20°C and pH 7.5 in 10 mM HEPES buffer); 0.01 mM for bisulfite (at 20°C and pH 7.5 in 10 mM HEPES buffer); 0.41 mM for hydrogen sulfide (at 20°C and pH 7.5 in 10 mM HEPES buffer); 0.41 mM for sulfamate (at 20°C and pH 7.5 in 10 mM HEPES buffer); 0.45 mM for bicarbonate (at 20°C and pH 7.5 in 10 mM HEPES buffer); 0.45 mM for Carbonate (at 20°C and pH 7.5 in 10 mM HEPES buffer); 0.5 mM for chloride (at 20°C and pH 7.5 in 10 mM HEPES buffer); 0.52 mM for azide (at 20°C and pH 7.5 in 10 mM HEPES buffer); 0.56 mM for nitrate (at 20°C and pH 7.5 in 10 mM HEPES buffer); 0.58 mM for Cyanate (at 20°C and pH 7.5 in 10 mM HEPES buffer); 0.59 mM for isocyanide (at 20°C and pH 7.5 in 10 mM HEPES buffer); 0.62 mM for fluoride (at 20°C and pH 7.5 in 10 mM HEPES buffer); 0.68 mM for thiocyanate (at 20°C and pH 7.5 in 10 mM HEPES buffer); 0.68 mM for phenylboronic acid (at 20°C and pH 7.5 in 10 mM HEPES buffer); 0.77 mM for nitrite (at 20°C and pH 7.5 in 10 mM HEPES buffer); 0.78 mM for phenylarsonic acid (at 20°C and pH 7.5 in 10 mM HEPES buffer); 0.81 mM for sulfamic acid (at 20°C and pH 7.5 in 10 mM HEPES buffer); 0.91 mM for sulfate (at 20°C and pH 7.5 in 10 mM HEPES buffer)
Names used: carbonic anhydrase

Bayram, E.; Senturk, M.; Kufrevioglu, O.I.; Supuran, C.T. In vitro inhibition of salicylic acid derivatives on human cytosolic carbonic anhydrase isozymes I and II (2008), Bioorg. Med. Chem., 16, 9101-9105.
Organisms: Homo sapiens
Natural substrates and products: CO2 + H2O <=> H2CO3
Substrates and products: 4-nitrophenyl acetate + H2O -> 4-nitrophenol + acetate
Inhibitors (-): 3-methylsalicylic acid (noncompetitive inhibition of isozyme carbonic anhydrase I and uncompetitive inhibition of isozyme carbonic anhydrase II); 4,6-dinitrosalicylic acid (noncompetitive inhibition of isozymes carbonic anhydrase I and II); 4-aminosalicylic acid (noncompetitive inhibition of isozymes carbonic anhydrase I and II); 4-sulfosalicylic acid (uncompetitive inhibition of isozyme carbonic anhydrase I and competitive inhibition of isozyme carbonic anhydrase II); 5-chlorosalicylic acid (uncompetitive inhibition of isozymes carbonic anhydrase I and II); 5-sulfosalicylic acid (competitive inhibition of isozyme carbonic anhydrase I and noncompetitive inhibition of isozyme carbonic anhydrase II); Acetylsalicylic acid (noncompetitive inhibition of isozymes carbonic anhydrase I and II); diflunisal (noncompetitive inhibition of isozymes carbonic anhydrase I and II); dinitrosalicylic acid; salicylic acid (noncompetitive inhibition of isozymes carbonic anhydrase I and II); sulfasalazine (noncompetitive inhibition of isozymes carbonic anhydrase I and II)
Ki: 0.00127 mM for 5-chlorosalicylic acid (isozyme carbonic anhydrase II); 0.00416 mM for 5-chlorosalicylic acid (isozyme carbonic anhydrase I); 0.00545 mM for 4,6-dinitrosalicylic acid (isozyme carbonic anhydrase II); 0.00687 mM for sulfasalazine (isozyme carbonic anhydrase I); 0.00845 mM for diflunisal (isozyme carbonic anhydrase I); 0.00872 mM for sulfasalazine (isozyme carbonic anhydrase II); 0.00937 mM for diflunisal (isozyme carbonic anhydrase II); 0.01485 mM for 4,6-dinitrosalicylic acid (isozyme carbonic anhydrase I); 0.24 mM for 4-aminosalicylic acid (isozyme carbonic anhydrase I); 0.48 mM for 4-sulfosalicylic acid (isozyme carbonic anhydrase I); 0.62 mM for salicylic acid (isozyme carbonic anhydrase I); 0.74 mM for salicylic acid (isozyme carbonic anhydrase II); 0.77 mM for 5-sulfosalicylic acid (isozyme carbonic anhydrase I); 1.06 mM for 4-sulfosalicylic acid (isozyme carbonic anhydrase II); 1.23 mM for 4-aminosalicylic acid (isozyme carbonic anhydrase II); 1.92 mM for 5-sulfosalicylic acid (isozyme carbonic anhydrase II); 3.66 mM for Acetylsalicylic acid (isozyme carbonic anhydrase II); 7.53 mM for Acetylsalicylic acid (isozyme carbonic anhydrase I); 10.57 mM for 3-methylsalicylic acid (isozyme carbonic anhydrase II); 11.42 mM for 3-methylsalicylic acid (isozyme carbonic anhydrase I)
IC50: 0.00072 mM for 5-chlorosalicylic acid (isozyme carbonic anhydrase II); 0.0027 mM for diflunisal (isozyme carbonic anhydrase II); 0.0028 mM for dinitrosalicylic acid (isozyme carbonic anhydrase II); 0.00304 mM for sulfasalazine (isozyme carbonic anhydrase I); 0.00338 mM for diflunisal (isozyme carbonic anhydrase I); 0.00407 mM for 5-chlorosalicylic acid (isozyme carbonic anhydrase I); 0.00449 mM for sulfasalazine (isozyme carbonic anhydrase II); 0.00764 mM for dinitrosalicylic acid (isozyme carbonic anhydrase I); 0.13 mM for 4-aminosalicylic acid (isozyme carbonic anhydrase I); 0.29 mM for 4-sulfosalicylic acid (isozyme carbonic anhydrase I); 0.29 mM for 5-sulfosalicylic acid (isozyme carbonic anhydrase II); 0.42 mM for 5-sulfosalicylic acid (isozyme carbonic anhydrase I); 0.56 mM for salicylic acid (isozyme carbonic anhydrase I); 0.68 mM for salicylic acid (isozyme carbonic anhydrase II); 0.72 mM for 4-sulfosalicylic acid (isozyme carbonic anhydrase II); 0.75 mM for 4-aminosalicylic acid (isozyme carbonic anhydrase II); 1.16 mM for Acetylsalicylic acid (isozyme carbonic anhydrase II); 2.71 mM for Acetylsalicylic acid (isozyme carbonic anhydrase I); 3.07 mM for 3-methylsalicylic acid (isozyme carbonic anhydrase I); 4.7 mM for 3-methylsalicylic acid (isozyme carbonic anhydrase II)
Localisation: cytosol
Source tissue: erythrocyte
Purification: Sepharose-6B-aniline-sulfanilamide affinity column chromatography
Names used: CA I; CA II; carbonic anhydrase I (isozyme); carbonic anhydrase II (isozyme)

Isik, S.; Kockar, F.; Aydin, M.; Arslan, O.; Guler, O.O.; Innocenti, A.; Scozzafava, A.; Supuran, C.T. Carbonic anhydrase inhibitors: inhibition of the beta-class enzyme from the yeast Saccharomyces cerevisiae with sulfonamides and sulfamates (2009), Bioorg. Med. Chem., 17, 1158-1163.
Organisms: Saccharomyces cerevisiae
Natural substrates and products: CO2 + H2O <=> H2CO3
Inhibitors (-): 1-[(aminooxy)sulfinyl]-4-methylbenzene; 1-[4-[(aminooxy)sulfinyl]phenyl]methanamine; 2,4-bis[(aminooxy)sulfinyl]-5-(trifluoromethyl)aniline; 2,4-bis[(aminooxy)sulfinyl]-5-chloroaniline; 2-[(aminooxy)sulfinyl]-5-(2-chlorophenyl)-1,3,4-thiadiazole; 2-[(aminooxy)sulfinyl]aniline; 2-[4-[(aminooxy)sulfinyl]phenyl]ethanamine; 2-[4-[(aminooxy)sulfinyl]phenyl]ethanol; 3-[4-[(aminooxy)sulfinyl]phenyl]propanoic acid; 4,5-dichloro-benzene-1,3-disulfonamide (shows effective carbonic anhydrase inhibitory activity); 4-(2-amino-pyrimidin-4-yl)-benzenesulfonamide (best inhibitor); 4-amino-N-[2-(4-sulfamoylphenyl)ethyl]benzenesulfonamide; 4-amino-N-[4-[(aminooxy)sulfinyl]benzyl]benzenesulfonamide; 4-[(aminooxy)sulfinyl]-2-bromoaniline; 4-[(aminooxy)sulfinyl]-2-chloroaniline; 4-[(aminooxy)sulfinyl]-2-fluoroaniline; 4-[(aminooxy)sulfinyl]-2-iodoaniline; 4-[(aminooxy)sulfinyl]aniline; 4-[(aminooxy)sulfinyl]benzoic acid; 5-[(aminooxy)sulfinyl]-1,3,4-thiadiazol-2-amine; 5-[(aminooxy)sulfinyl]-3-methyl-1,3,4-thiadiazol-2(3H)-imine; 5-[[(4-aminophenyl)sulfonyl]amino]-1,3,4-thiadiazole-2-sulfonamide; acetazolamide (shows effective carbonic anhydrase inhibitory activity); benzolamide (shows effective carbonic anhydrase inhibitory activity); brinzolamide (shows effective carbonic anhydrase inhibitory activity); celecoxib (shows effective carbonic anhydrase inhibitory activity); dorzolamide (shows effective carbonic anhydrase inhibitory activity); ethoxzolamide (shows effective carbonic anhydrase inhibitory activity); indisulam (shows effective carbonic anhydrase inhibitory activity); methazolamide (shows effective carbonic anhydrase inhibitory activity); saccharin (shows effective carbonic anhydrase inhibitory activity); sulpiride (shows effective carbonic anhydrase inhibitory activity); sulthiame (shows effective carbonic anhydrase inhibitory activity); topiramate (shows effective carbonic anhydrase inhibitory activity); valdecoxib (shows effective carbonic anhydrase inhibitory activity); zonisamide (shows effective carbonic anhydrase inhibitory activity); [4-[(aminooxy)sulfinyl]phenyl]methanol
Ki: 0.0000151 mM for 4-(2-amino-pyrimidin-4-yl)-benzenesulfonamide; 0.0000826 mM for acetazolamide; 0.0000984 mM for ethoxzolamide; 0.000103 mM for 4,5-dichloro-benzene-1,3-disulfonamide; 0.000106 mM for zonisamide; 0.000108 mM for celecoxib; 0.00011 mM for topiramate; 0.00011 mM for dorzolamide; 0.000111 mM for benzolamide; 0.000114 mM for brinzolamide; 0.000119 mM for methazolamide; 0.000124 mM for sulpiride; 0.000133 mM for indisulam; 0.000654 mM for valdecoxib; 0.00102 mM for sulthiame; 12.5 mM for saccharin
IC50: 0.0000151 mM for 2-[(aminooxy)sulfinyl]-5-(2-chlorophenyl)-1,3,4-thiadiazole; 0.000124 mM for 4-amino-N-[5-[(aminooxy)sulfinyl]-1,3,4-thiadiazol-2-yl]benzenesulfonamide; 0.000154 mM for 4-amino-N-(2-[4-[(aminooxy)sulfinyl]phenyl]ethyl)benzenesulfonamide; 0.000163 mM for 2-[4-[(aminooxy)sulfinyl]phenyl]ethanamine; 0.000165 mM for 3-[4-[(aminooxy)sulfinyl]phenyl]propanoic acid; 0.000166 mM for 4-amino-N-[4-[(aminooxy)sulfinyl]benzyl]benzenesulfonamide; 0.000169 mM for 2,4-bis[(aminooxy)sulfinyl]-5-chloroaniline; 0.000223 mM for 2,4-bis[(aminooxy)sulfinyl]-5-(trifluoromethyl)aniline; 0.000248 mM for 4-[(aminooxy)sulfinyl]-2-bromoaniline; 0.00036 mM for 5-[(aminooxy)sulfinyl]-3-methyl-1,3,4-thiadiazol-2(3H)-imine; 0.000389 mM for 4-[(aminooxy)sulfinyl]-2-fluoroaniline; 0.000433 mM for 1-[4-[(aminooxy)sulfinyl]phenyl]methanamine; 0.000447 mM for 5-[(aminooxy)sulfinyl]-1,3,4-thiadiazol-2-amine; 0.000457 mM for 4-[(aminooxy)sulfinyl]-2-chloroaniline; 0.000565 mM for [4-[(aminooxy)sulfinyl]phenyl]methanol; 0.000976 mM for 4-[(aminooxy)sulfinyl]-2-iodoaniline; 0.00754 mM for 4-[(aminooxy)sulfinyl]benzoic acid; 0.00897 mM for 2-[4-[(aminooxy)sulfinyl]phenyl]ethanol; 0.0123 mM for 2-[(aminooxy)sulfinyl]aniline; 0.0161 mM for 1-[(aminooxy)sulfinyl]-4-methylbenzene; 0.0185 mM for 4-[(aminooxy)sulfinyl]aniline
kcat: 940000 s-1 for CO2
Cloning: expressed in Escherichia coli BL21 (DE3) cells
Purification: ammonium sulfate precipitation and Sephadex G-100 gel filtration
Names used: beta-CA; beta-carbonic anhydrase; carbonic anhydrase

Bootorabi, F.; Jaenis, J.; Valjakka, J.; Isoniemi, S.; Vainiotalo, P.; Vullo, D.; Supuran, C.T.; Waheed, A.; Sly, W.S.; Niemelae, O.; Parkkila, S. Modification of carbonic anhydrase II with acetaldehyde, the first metabolite of ethanol, leads to decreased enzyme activity (2008), BMC Biochem., 9, 32.
Organisms: Homo sapiens
Substrates and products: CO2 + H2O <=> H2CO3
Inhibitors (-): acetaldehyde (modification of carbonic anhydrase II with acetaldehyde leads to decreased enzyme activity, acetaldehyde (100 mM) in the presence of NaBH3(CN) causes 23.7% reduction in CA II activity, in the absence of NaBH3(CN) the activity is only slightly reduced); acetazolamide
Ki: 0.000012 mM for acetazolamide
KM: 9.3 mM for CO2 (native isozyme carbonic anhydrase II, in 10 mM HEPES, 0.1 M Na2SO4, pH 7.5)
kcat: 1400000 s-1 for CO2 (native isozyme carbonic anhydrase II, in 10 mM HEPES, 0.1 M Na2SO4, pH 7.5)
pI: 7.9 (untreated enzyme, isoelectric focusing)
Cloning: expressed in Escherichia coli
Purification: carbonic anhydrase inhibitor affinity chromatography
Names used: CA II; carbonic anhydrase II (isozyme)

Lazova, G.N.; Stemler, A.J. A 160 kDa protein with carbonic anhydrase activity is complexed with rubisco on the outer surface of thylakoids (2008), Cell Biol. Int., 32, 646-653.
Organisms: Pisum sativum
Protein: cultivar Ran 1
Substrates and products: CO2 + H2O <=> H2CO3
Localisation: thylakoid (complexed with rubisco on the outer surface of thylakoids)
Source tissue: leaf
Molecular weight: 25000 Da (SDS-PAGE); 160000 Da (native PAGE)
Names used: carbonic anhydrase

Marie, B.; Luquet, G.; Bedouet, L.; Milet, C.; Guichard, N.; Medakovic, D.; Marin, F. Nacre calcification in the freshwater mussel Unio pictorum: carbonic anhydrase activity and purification of a 95 kDa calcium-binding glycoprotein (2008), ChemBioChem, 9, 2515-2523.
Organisms: Unio pictorum
Substrates and products: CO2 + H2O <=> H2CO3
Inhibitors (-): N-(5-(aminosulfonyl)-1,3,4-thiadiazol-2-yl)acetamide (specific inhibitor)
Source tissue: shell (acid-soluble matrix of the nacreous layer)
Names used: carbonic anhydrase

Pongsomboon, S.; Udomlertpreecha, S.; Amparyup, P.; Wuthisuthimethavee, S.; Tassanakajon, A. Gene expression and activity of carbonic anhydrase in salinity stressed Penaeus monodon (2009), Comp. Biochem. Physiol. A, 152, 225-233.
Organisms: Penaeus monodon
Protein: black tiger shrimp
Substrates and products: CO2 + H2O <=> H2CO3
Activators (+): carbonic anhydrase mRNA and enzyme activity are significantly increased in shrimp gills at 24 h after hypo-osmotic stress
Inhibitors (-): the epipodites and antennal gland display decreased levels of mRNA expression and stable enzyme activity at 24 h after hypo-osmotic stress
Source tissue: antennal gland; epipodite; gill
Names used: carbonic anhydrase

Hilvo, M.; Innocenti, A.; Monti, S.M.; De Simone, G.; Supuran, C.T.; Parkkila, S. Recent advances in research on the most novel carbonic anhydrases, CA XIII and XV (2008), Curr. Pharm. Des., 14, 672-678.
Organisms: Homo sapiens, Mus musculus
Substrates and products: CO2 + H2O <=> H2CO3 [Mus musculus, Homo sapiens]
Inhibitors (-): azetazolamide [Homo sapiens, Mus musculus]
Ki: 0.000016 mM for azetazolamide [Homo sapiens]; 0.000072 mM for azetazolamide [Mus musculus]
kcat: 150000 s-1 for CO2 [Homo sapiens]; 470000 s-1 for CO2 [Mus musculus]
Names used: CA XIII (isozyme) [Homo sapiens]; Ca XV (isozyme) [Mus musculus]; carbonic anhydrase [Mus musculus, Homo sapiens]

Ye, C.; Gao, K.; Giordano, M. The odd behaviour of carbonic anhydrase in the terrestrial cyanobacterium Nostoc flagelliforme during hydration-dehydration cycles (2008), Environ. Microbiol., 10, 1018-1023.
Organisms: Nostoc flagelliforme
Activators (+): the external carbonic anhydrase is activated by hydration, especially at low pH, the increase is modest (1.6fold) and transitory, if the pH of the hydration medium is set at 8. Relatively high internal carbonic anhydrase activity is present in the dry colonies, at pH 6, no appreciable variation is observed during subsequent dehydration, whereas, at pH 8.0, dehydration induces a recovery of the intracellular carbonic anhydrase activity, the presence of light does not affect internal carbonic anhydrase activity during dehydration at either pH
Names used: carbonic anhydrase

Choi, S.W.; Kim, J.Y.; Park, J.Y.; Cha, I.H.; Kim, J.; Lee, S. Expression of carbonic anhydrase IX is associated with postoperative recurrence and poor prognosis in surgically treated oral squamous cell carcinoma (2008), Hum. Pathol., 39, 1317-1322.
Organisms: Homo sapiens
Localisation: cytoplasmic membrane (CA9 is expressed along the cytoplasmic membrane of tumor cells)
Source tissue: the normal mucosa adjacent to the tumors also does not display expression of carbonic anhydrase IX; oral squamous cell carcinoma cell
Names used: CA9; carbonic anhydrase IX

Sun, X.C.; Li, J.; Cui, M.; Bonanno, J.A. Role of carbonic anhydrase IV in corneal endothelial HCO3- transport (2008), Invest. Ophthalmol. Vis. Sci., 49, 1048-1055.
Organisms: Bos taurus
Substrates and products: CO2 + H2O <=> H2CO3
Inhibitors (-): benzolamide (apical CAIV is inhibited by about 20% by 0.01 mM benzolamide)
Localisation: membrane (CAIV is localized exclusively to the apical membrane)
Source tissue: corneal endothelial cell
Names used: CAIV; carbonic anhydrase IV

Maupin, C.M.; Saunders, M.G.; Thorpe, I.F.; McKenna, R.; Silverman, D.N.; Voth, G.A. Origins of enhanced proton transport in the Y7F mutant of human carbonic anhydrase II (2008), J. Am. Chem. Soc., 130, 11399-11408.
Organisms: Homo sapiens
Protein: CA2 (P00918)
Substrates and products: CO2 + H2O <=> H2CO3
Metals and ions: Zn2+ (contains zinc)
Variants: Y7F (the mutation has the effect of increasing the proton transfer rate by 7fold in the dehydration direction of the enzyme reaction compared to the wild type enzyme)
Names used: CA II; carbonic anhydrase II

Gokhale, N.H.; Bradford, S.; Cowan, J.A. Catalytic inactivation of human carbonic anhydrase I by a metallopeptide-sulfonamide conjugate is mediated by oxidation of active site residues (2008), J. Am. Chem. Soc., 130, 2388-2389.
Organisms: Homo sapiens
Protein: CA1 (P00915)
Substrates and products: CO2 + H2O <=> H2CO3
Inhibitors (-): Cu-GGHSLN (time-dependent inactivation of carbonic anhydrase I activity, within 3 h carbonic anhydrase I activity is eliminated at 0.005 mM Cu-GGHSLN)
Names used: CA-I; carbonic anhydrase I

Swingley, W.D.; Sadekar, S.; Mastrian, S.D.; Matthies, H.J.; Hao J.; Ramos, H.; Acharya, C.R.; Conrad, A.L.; Taylor, H.L.; Dejesa, L.C.; Shah, M.K.; O'huallachain, M.E.; Lince, M.T.; Blankenship, R.E.; Beatty, J.T.; Touchman, J.W. The complete genome sequence of Roseobacter denitrificans reveals a mixotrophic rather than photosynthetic metabolism (2007), J. Bacteriol., 189, 683-690.
Organisms: Roseobacter denitrificans OCh 114
Substrates and products: CO2 + H2O -> H2CO3
Names used: carbonic anhydrase

Moya, A.; Tambutte, S.; Bertucci, A.; Tambutte, E.; Lotto, S.; Vullo, D.; Supuran, C.T.; Allemand, D.; Zoccola, D. Carbonic anhydrase in the scleractinian coral Stylophora pistillata: characterization, localization, and role in biomineralization (2008), J. Biol. Chem., 283, 25475-25484.
Organisms: Stylophora pistillata
Protein: CA (B5SU02)
Substrates and products: CO2 + H2O <=> H2CO3
Activators (+): the carbonic anhydrase gene is expressed 2fold more during the dark than the light
Inhibitors (-): acetazolamide (highly inhibited by acetazolamide, i.e. 5-acetamido-1,3,4-thiadiazole-2-sulfonamide)
Ki: 0.000016 mM for acetazolamide (at 20°C and pH 7.5 in 10 mM HEPES buffer)
kcat: 310000 s-1 for CO2 (at 20°C and pH 7.5 in 10 mM HEPES buffer)
Molecular weight: 36600 Da (calculated from amino acid sequence)
Cloning: expressed in Escherichia coli and in HEK-293 cells
Names used: carbonic anhydrase

Hilvo, M.; Baranauskiene, L.; Salzano, A.M.; Scaloni, A.; Matulis, D.; Innocenti, A.; Scozzafava, A.; Monti, S.M.; Di Fiore, A.; De Simone, G.; Lindfors, M.; Jaenis, J.; Valjakka, J.; Pastorekova, S.; Pastorek, J.; Kulomaa, M.S.; Nordlund, H.R.; Supuran, C.T.; Parkkila, S. Biochemical characterization of CA IX, one of the most active carbonic anhydrase isozymes (2008), J. Biol. Chem., 283, 27799-27809.
Organisms: Homo sapiens
Protein: CA9 (Q16790)
Substrates and products: CO2 + H2O <=> H2CO3
Metals and ions: Co2+ (strongly activating effect, Co2+ induces an increase in the kcat/Km value); Mg2+ (strongly activating effect, Mg2+ induces an increase in the kcat/Km value); Mn2+ (strongly activating effect, Mn2+ induces an increase in the kcat/Km value); Zn2+ (strongly activating effect, the recombinant extracellular domain of CA IX, which includes both the proteoglycan and catalytic domains, shows 2166% increase of activity in the presence of 0.05 mM Zn2+)
Inhibitors (-): acetazolamide
Ki: 0.000009 mM for acetazolamide (recombinant CA IX catalytic domain expressed in Sf9 cells, in the presence of 0.05 mM Zn2+); 0.000016 mM for acetazolamide (recombinant extracellular domain of CA IX expressed in Sf9 cells, in the absence of Zn2+); 0.000024 mM for acetazolamide (recombinant CA IX catalytic domain expressed in Sf9 cells, in the absence of Zn2+); 0.000025 mM for acetazolamide (recombinant CA IX catalytic domain expressed in Escherichia coli); 0.000041 mM for acetazolamide (recombinant extracellular domain of CA IX expressed in Sf9 cells, in the presence of 0.05 mM Mn2+); 0.000055 mM for acetazolamide (recombinant extracellular domain of CA IX expressed in Sf9 cells, in the presence of 0.05 mM Mg2+); 0.000056 mM for acetazolamide (recombinant extracellular domain of CA IX expressed in Sf9 cells, in the presence of 0.05 mM Co2+); 0.002325 mM for acetazolamide (recombinant extracellular domain of CA IX expressed in Sf9 cells, in the presence of 0.05 mM Zn2+)
KM: 6.9 mM for CO2 (recombinant CA IX catalytic domain expressed in Escherichia coli); 7 mM for CO2 (recombinant CA IX catalytic domain expressed in Sf9 cells, in the absence of Zn2+); 7.3 mM for CO2 (recombinant CA IX catalytic domain expressed in Sf9 cells, in the presence of 0.05 mM Co2+); 7.3 mM for CO2 (recombinant CA IX catalytic domain expressed in Sf9 cells, in the presence of 0.05 mM Mg2+); 7.3 mM for CO2 (recombinant CA IX catalytic domain expressed in Sf9 cells, in the presence of 0.05 mM Mn2+); 7.3 mM for CO2 (recombinant CA IX catalytic domain expressed in Sf9 cells, in the presence of Zn2+); 7.5 mM for CO2 (recombinant CA IX catalytic domain expressed in Sf9 cells, in the presence of 0.05 mM Zn2+); 7.5 mM for CO2 (recombinant extracellular domain of CA IX expressed in Sf9 cells, in the absence of Zn2+)
kcat: 1100000 s-1 for CO2 (recombinant extracellular domain of CA IX expressed in Sf9 cells, in the absence of Zn2+); 3800000 s-1 for CO2 (recombinant CA IX catalytic domain expressed in Escherichia coli); 3800000 s-1 for CO2 (recombinant CA IX catalytic domain expressed in Sf9 cells, in the absence of Zn2+); 4200000 s-1 for CO2 (recombinant CA IX catalytic domain expressed in Sf9 cells, in the presence of 0.05 mM Zn2+); 11000000 s-1 for CO2 (recombinant CA IX catalytic domain expressed in Sf9 cells, in the presence of 0.05 mM Mg2+); 12000000 s-1 for CO2 (recombinant CA IX catalytic domain expressed in Sf9 cells, in the presence of 0.05 mM Co2+); 25000000 s-1 for CO2 (recombinant CA IX catalytic domain expressed in Sf9 cells, in the presence of 0.05 mM Mn2+); 25000000 s-1 for CO2 (recombinant CA IX catalytic domain expressed in Sf9 cells, in the presence of Zn2+)
Localisation: membrane (transmembrane protein)
Cloning: expressed in Escherichia coli and in a baculovirus-Sf9 insect cell expression system, the recombinant proteins consist of either the CA IX catalytic domain only or the extracellular domain, which includes both the proteoglycan and catalytic domains, lacking the small transmembrane and intracytoplasmic regions of CA IX
Names used: CA IX; carbonic anhydrase IX

Domsic, J.F.; Avvaru, B.S.; Kim, C.U.; Gruner, S.M.; Agbandje-McKenna, M.; Silverman, D.N.; McKenna, R. Entrapment of carbon dioxide in the active site of carbonic anhydrase II (2008), J. Biol. Chem., 283, 30766-30771.
Organisms: Homo sapiens
Protein: CA2 (P00918)
Substrates and products: CO2 + H2O <=> H2CO3
Metals and ions: Zn2+ (the holoenzyme contains Zn2+)
Inhibitors (-): p-(aminomethyl)-benzene-sulfonamide (a CAII inhibitor)
Crystal structure: holoenzyme and apoenzyme are crystallized by hanging drop vapour diffusion method, using 1.3 M sodium citrate, 100 mM Tris-HCl, pH 7.8
Cloning: expressed in Escherichia coli BL21(DE3)pLysS cells
Purification: agarose resin column chromatography
Names used: CAII; carbonic anhydrase II